monoisononyl phthalate
Type: chemical
Organism: Homo sapiens
Identifier: CHEBI:132593

Targets:
1. monoisononyl phthalate (chemical) up-regulates the activity of NR1I2 by chemical activation. PMID 27551952
2. monoisononyl phthalate (chemical) up-regulates the activity of OXER1 by chemical activation. PMID 27551952
3. monoisononyl phthalate (chemical) up-regulates the activity of PPARA by chemical activation. PMID 27551952
4. monoisononyl phthalate (chemical) up-regulates the activity of PPARD by chemical activation. PMID 27551952
5. monoisononyl phthalate (chemical) up-regulates the activity of PPARG by chemical activation. PMID 27551952